Neomycin biosynthesis: steps and enzymes across species

Class: Antibiotic biosynthesis. Curated in 1 organisms.

Members:
- 2-deoxy-scyllo-inosamine dehydrogenase (EC 1.1.1.329), 1 protein: 2-deoxy-scyllo-inosamine + NADP(+) = 3-amino-2,3-dideoxy-scyllo-inosose + NADPH + H(+); 2-deoxy-scyllo-inosamine + NAD(+) = 3-amino-2,3-dideoxy-scyllo-inosose + NADH + H(+)
- L-glutamine:2-deoxy-scyllo-inosose aminotransferase (EC 2.6.1.100, 2.6.1.101), 1 protein: 2-deoxy-L-scyllo-inosose + L-glutamine = 2-deoxy-scyllo-inosamine + 2-oxoglutaramate; 3-amino-2,3-dideoxy-scyllo-inosose + L-glutamine = 2-deoxystreptamine + 2-oxoglutaramate
- 2-deoxy-scyllo-inosose synthase (EC 4.2.3.124), 1 protein: D-glucose 6-phosphate = 2-deoxy-L-scyllo-inosose + phosphate
- 2-deoxystreptamine N-acetyl-D-glucosaminyltransferase (EC 2.4.1.283), 1 protein: 2-deoxystreptamine + UDP-N-acetyl-alpha-D-glucosamine = 2'-N-acetylparomamine + UDP + H(+)
- Paromamine 6'-oxidase (EC 1.1.3.43, 1.1.3.44), 1 protein: 6'''-deamino-6'''-hydroxyneomycin C + O2 = 6'''-deamino-6'''-oxoneomycin C + H2O2; paromamine + O2 = 6'-oxoparomamine + H2O2
- UDP-GlcNAc:ribostamycin N-acetylglucosaminyltransferase (EC 2.4.1.285), 1 protein: ribostamycin + UDP-N-acetyl-alpha-D-glucosamine = 2'''-acetyl-6'''-hydroxyneomycin C + UDP + H(+)
- 2'-N-acetylparomamine deacetylase (EC 3.5.1.112, 3.5.1.113), 1 protein: 2'-N-acetylparomamine + H2O = paromamine + acetate; 2'''-acetyl-6'''-hydroxyneomycin C + H2O = 6'''-deamino-6'''-hydroxyneomycin C + acetate
- Neomycin C epimerase (EC 5.1.3.-), 1 protein: neomycin C + AH2 + S-adenosyl-L-methionine = neomycin B + 5'-deoxyadenosine + L-methionine + A + H(+)
- Neamine transaminase NeoN (EC 2.6.1.93, 2.6.1.95), 1 protein: neomycin C + 2-oxoglutarate = 6'''-deamino-6'''-oxoneomycin C + L-glutamate; neamine + 2-oxoglutarate = 6'-oxoparomamine + L-glutamate
